Candidate Homo sapiens genes, from OCR of the figure and alias matching: STAT3, SMAD4, BMP7, WG

Caption: A. The regulatory network coupling OVOL with miR-34/SNAIL and miR-200/ZEB circuits for prostate cancer. The part of the circuit in the dotted box shows the core EMT regulatory network. OVOL forms a mutually inhibitory loop with ZEB, inhibits miR-200 indirectly via STAT3 and is also self-inhibitory. TGF-β activates SNAIL, and BMP7/Smad4 pathway and C/EBP-β activate OVOL, but Wg signaling (Armadillo/dTCF) inhibits OVOL. The coupling of miR-34/SNAIL with miR-200/ZEB does not change the qualitative behavior of miR-200/ZEB circuit []. For this reason, in order to simplify the calculations, we didn't consider here the miR-34/SNAIL loop and simply treated SNAIL as an external signal on the miR-200/ZEB/OVOL circuit. B. Effective miR-200/ZEB/OVOL circuit for the case of prostate cancer, where OVOL inhibits both miR-200 and ZEB. C. Effective miR-200/ZEB/OVOL circuit for the case of breast cancer, where OVOL inhibits ZEB but not miR-200. A solid arrow denotes transcriptional activation, and a solid bar denotes transcriptional inhibition. Dashed line indicates microRNA-mediated translational regulation, and dotted line indicates indirect inhibition. The number listed along each line represents the number of binding sites on the promoter region of target genes (See SI section I for details). In B and C, external signals on SNAIL and OVOL denote those shown in A.
Paper: OVOL guides the epithelial-hybrid-mesenchymal transition. Dongya Jia, et al. Oncotarget. 2015 Jun 20;6(17):15436-15448. PMC4558162, Figure 1
Pathway figure: OVOL guides the epithelial-hybrid-mesenchymal transition
